Hedgehog signaling from the primary cilium to the nucleus: an emerging picture of ciliary localization, trafficking and transduction.
Hedgehog signaling from the primary cilium to the nucleus: an emerging picture of ciliary localization, trafficking and transduction. Yoko Inès Nozawa, et al. Curr Opin Genet Dev. ;23(4):429-437. PMC3913210, Figure 2

A. The primary cilium is anchored at the plasma membrane through transitional fibers emanating from the basal body. The ciliary membrane maintains its unique membrane composition through multiple mechanisms including a diffusion barrier surrounding the ciliary base. Ciliary proteins pass through the ciliary gate to enter and exit the cilium. The ciliary gate is mostly made up of the transition zone. This specialized region is characterized by Y-shaped links that demarcate the ciliary necklace and connect the axoneme to the ciliary membrane. Septin ring and a nuclear pore-like structure also contribute to the ciliary diffusion barrier at its base.The transition zone contains several protein complex networks that function in ciliary assembly and sorting. For instance, transition zone proteins Tectonic 1 and 2 participate in targeting Smo and Arl13b to the primary cilium in some cell types. Septin appears to confer important barrier properties at the ciliary base and is known to control Smo trafficking. An intraflagellar transport (IFT) system is responsible for ciliary construction and maintenance. It consists of the IFT particles (A and B complexes) that are moved along the axoneme through their interactions with the anterograde (kinesin II) and retrograde (dynein 2) motors. IFT is known to be involved in Hh signal transduction. Several components of the IFT complexes have been shown to influence the distribution of Hh components on the cilium and affect Hh signaling in a complex manner. For instance, disruption of IFT139 (THM1) in IFT A complex or IFT122/25 in IFT B complex both leads to accumulation of Hh components on the cilium but Hh signaling is enhanced in Thm1/Ift122 mutants while it is reduced in Ift25 mutants. The coat-like BBSome complex is involved in the trafficking of molecules between the plasma and ciliary membrane and may contribute to the dynamic ciliary distribution of Smo and Ptch1. Taken together, these studies highlight the fact that multiple mechanisms regulate ciliary protein distribution and understanding how they interact to control Hh component distribution and signaling on the cilium is a key unresolved issue.B. Summary of changes in ciliary distribution of Hh pathway components and Hh pathway activity in various mutants that affect ciliary structure and function.

Candidate Homo sapiens genes, from OCR of the figure and alias matching: DYNC2H1, SMO, GLI2, PTCH1, IFT122, GLI3, SUFU, IFT25, TCTN1, TCTN2, RAN, BBS7, RING1, GPR161, ARL13B, EVC, EVC2
